Target: DENND1A
Organism: Homo sapiens
Identifier: Q8TEH3
Protein name: DENN domain-containing protein 1A

Regulation collected from pathway and interaction resources:
- FOXP3 (Forkhead box protein P3) regulates transcription of DENND1A [HTRIdb; PMID 20554955]
- HIF1A (Hypoxia-inducible factor 1-alpha) regulates transcription of DENND1A [HTRIdb, PAZAR, ReMap, DoRothEA confidence B; PMID 19828020]
- RUNX1 (Runt-related transcription factor 1) regulates transcription of DENND1A [PAZAR, ReMap, DoRothEA confidence B; PMID 20019798]

Intercellular roles and location: intracellular, transmembrane